MNXR179997: cystathionine gamma-synthase, chloroplast / O-succinylhomoserine (Thiol)-lyase (CGS)

Reaction: acetate + L-selenocystathionine = C05700 + L-selenocysteine
Not balanced or not checked.
Compounds:
- acetate (MNXM26; chebi:30089), C2H3O2, charge -1, SMILES CC(=O)[O-]
- L-selenocystathionine (MNXM731932; chebi:62226), C7H14N2O4Se, charge 0, SMILES [NH3+][C@@H](CC[Se]C[C@H]([NH3+])C(=O)[O-])C(=O)[O-]
- C05700 (MNXM496884; seedM:cpd29923)
- L-selenocysteine (MNXM732923; chebi:57843), C3H7NO2Se, charge 0, SMILES [NH3+][C@@H](C[SeH])C(=O)[O-]
EC numbers: 2.5.1.48 (cystathionine gamma-synthase)

The same reaction in each source database:
- ModelSEED rxn31686 (cystathionine gamma-synthase, chloroplast / O-succinylhomoserine (Thiol)-lyase (CGS); R04945_c; cystathionine gamma-synthase, O-succinylhomoserine (Thiol)-lyase (CGS)): Selenocysteine + C05700 = Acetate + Selenocystathionine
